Isoflurophate
Electrophorus electricus, Comparative Toxicogenomics Database, MeSH D007531

Isoflurophate results in decreased activity of protein:
- ACHE (PMID 1909249)

Interactions in context:
- 1-(4-hydroxyiminomethylpyridinium)-3-(carbamoylpyridinium) propane dibromide inhibits the reaction [Isoflurophate results in decreased activity of ACHE protein] (PMID 24065055)
- Obidoxime Chloride inhibits the reaction [Isoflurophate results in decreased activity of ACHE protein] (PMID 24065055, 24345352)
- Oximes analog inhibits the reaction [Isoflurophate results in decreased activity of ACHE protein] (PMID 24345352)
- pralidoxime inhibits the reaction [Isoflurophate results in decreased activity of ACHE protein] (PMID 24065055, 24345352)
- Trimedoxime inhibits the reaction [Isoflurophate results in decreased activity of ACHE protein] (PMID 24065055, 24345352)
